A KEGG ortholog group

## Reactions catalysed
* Glycyl-tRNA(Gly) + Undecaprenyl-diphospho-N-acetylmuramoyl-(N-acetylglucosamine)-L-alanyl-D-isoglutaminyl-L-lysyl-D-alanyl-D-alanine <=> tRNA(Gly) + Undecaprenyl-diphospho-N-acetylmuramoyl-(N-acetylglucosamine)-L-alanyl-D-isoglutaminyl-L-lysyl-(glycyl)-D-alanyl-D-alanine (R08776)

## Pathways
* Peptidoglycan biosynthesis (map00550)
* Metabolic pathways (map01100)

## Functional classification
* KEGG Orthology (KO) > Brite Hierarchies > Protein families: metabolism > Peptidoglycan biosynthesis and degradation proteins
* Enzymes > 2. Transferases > 2.3  Acyltransferases > 2.3.2  Aminoacyltransferases > 2.3.2.16  lipid II:glycine glycyltransferase
* Peptidoglycan biosynthesis and degradation proteins > Precursor biosynthesis > Amino acid ligase

The ortholog described above: peptidoglycan pentaglycine glycine transferase (the first glycine)
KEGG ortholog K11693
Symbol: femX, fmhB
EC: 2.3.2.16

## Cross-references
* COG: COG2348

## References
* Schneider T et al. In vitro assembly of a complete, pentaglycine interpeptide bridge containing cell wall precursor (lipid II-Gly5) of Staphylococcus aureus. Mol Microbiol 53:675-85 (2004) doi:10.1111/j.1365-2958.2004.04149.x
